30-Hydroxy-11-oxo-beta-amyrin
KEGG compound C20510

Properties
* Formula: C30H48O3
* Exact mass: 456.3603
* Mol weight: 456.70

Reactions
* 11-Oxo-beta-amyrin + Oxygen + [Reduced NADPH---hemoprotein reductase] <=> 30-Hydroxy-11-oxo-beta-amyrin + [Oxidized NADPH---hemoprotein reductase] + H2O (R10313, EC 1.14.14.115, 1.14.13.173)
* 30-Hydroxy-11-oxo-beta-amyrin + Oxygen + [Reduced NADPH---hemoprotein reductase] <=> Glycyrrhetaldehyde + [Oxidized NADPH---hemoprotein reductase] + 2 H2O (R10314, EC 1.14.14.115, 1.14.13.173)

Cross-references
* PubChem: 172232259
